Relations of Homo sapiens HAS3 in Comparative Toxicogenomics Database, through Pathway Commons
Gene-to-gene relations here were derived automatically, often by joining two papers through a shared chemical. They need not mean that one gene acts on the other.

HAS3 has its expression controlled by NAT10 [PMID 35877022]; NOG [PMID 27188386]; TGFB1 [PMID 30165855].
HAS3 is affected by 1,4-phenylenediamine [PMID 31226360]; 1-chloro-2,4-dinitrobenzene [PMID 31226360]; 17beta-estradiol [PMID 20660070, 30165855, 31614463]; 2,3,7,8-tetrachlorodibenzodioxine [PMID 23625689]; 2-palmitoylglycerol [PMID 37199045]; Arsenic Trioxide [PMID 26705709]; BKM120 [PMID 36139627]; CH-223191 [PMID 23625689]; Copper [PMID 20971185]; Delta(9)-tetrahydrocannabinol [PMID 29691375]; Lactic Acid [PMID 30851411]; Licochalcone B [PMID 33647349]; N(alpha)-methyl-L-tryptophan [PMID 31054353]; S-(1,2-dichlorovinyl)-L-cysteine [PMID 33725128]; aflatoxin B1 [PMID 22100608]; all-trans-retinoic acid [PMID 21934132]; arsenite(3-) [PMID 23974009]; benzo[a]pyrene [PMID 27901495, 32234424]; butan-1-ol [PMID 29432896]; butanal [PMID 26079696]; cyclosporin A [PMID 27989131]; dorsomorphin [PMID 27188386]; entinostat [PMID 26272509, 27188386]; ethanol [PMID 29432896]; hyaluronic acid [PMID 31226360].
HAS3 is affected by methylmercury compound [PMID 28496038]; nickel atom [PMID 24768652, 25583101]; ozone [PMID 23033980]; progesterone [PMID 20660070]; propanal [PMID 26079696]; silicon dioxide [PMID 25895662]; sodium arsenite [PMID 28595984, 29319823, 34032870]; sodium dodecyl sulfate [PMID 31734321]; sotorasib [PMID 36139627]; temozolomide [PMID 31758290]; trametinib [PMID 36139627]; trichostatin A [PMID 24935251, 26705709]; tris(2-butoxyethyl) phosphate [PMID 29024780]; urethane [PMID 28818685]; valproic acid [PMID 23179753, 24383497, 24935251, 25979313, 29154799].